Curated chemical-gene interactions, Comparative Toxicogenomics Database
Organism: Oryzias latipes

The compound results in increased expression of mRNA:
- B3GALT6, B3GAT1A, B3GAT2, B3GNT2L, B3GNT5, B4GALT2, CLEC3A, DPM3, EXTL3, GAA, GALK1, GALNT7, GLB1, MAN2A2, MGAT3B, MGAT4A, POFUT4, RFNG, ST3GAL3B, ST6GAL1 (PMID 34543669)

The compound results in decreased expression of mRNA:
- ALG10, ALG2, B4GALT2, CHST2B, DPAGT1, GBA1, GCNT1, GNSB, LFNG, MAN1B1A, MGAT2, NANSA, POFUT2, TPBGL (PMID 34543669)

Effects on cell and tissue processes:
- the compound affects dolichol-linked oligosaccharide biosynthetic process, in Embryo, Nonmammalian (PMID 34543669)

Compound: Silver Compounds (MeSH D018030)
